qua (ZFIN:ZDB-GENE-070117-2290)
GO-CAM causal activity model. Organism: Danio rerio.

Annotated activities:
- ZDB-GENE-070117-2290 acts causally upstream of or within developmental pigmentation [mutant phenotype: PMID 9007256]